Organism: Homo sapiens

Regulation collected from pathway and interaction resources:
- AR (Androgen receptor) regulates transcription of [this gene product] [HTRIdb; PMID 20610535]
- E2F4 (Transcription factor E2F4) regulates transcription of [this gene product] [HTRIdb; PMID 17531812]
- FOXP3 (Forkhead box protein P3) regulates transcription of [this gene product] [HTRIdb; PMID 20554955]
- MYC (Myc proto-oncogene protein) induces transcription of [this gene product] [DoRothEA-A, HTRI, HTRIdb, RegNetwork, TRED, DoRothEA confidence A; PMID 12695333]
- Binding partners, no direction known: PEX16 [HINT, HuRI, IntAct, SPIKE; PMID 16280322, 38225382, 32296183, 17145710]

Intercellular roles and location: intracellular, transmembrane

Target: PEX3
Identifier: P56589
Protein name: Peroxisomal biogenesis factor 3